Ortholog: Alphabaculovirus/Betabaculovirus serine/threonine-protein kinase 1
KEGG ortholog K26450
Symbol: PK1
EC: 2.7.11.1

[Functional classification]
- KEGG Orthology (KO) > Brite Hierarchies > Viral protein families > Viral proteins
- Enzymes > 2. Transferases > 2.7  Transferring phosphorus-containing groups > 2.7.11  Protein-serine/threonine kinases > 2.7.11.1  non-specific serine/threonine protein kinase
- Viral proteins > dsDNA viruses > Autographa californica nuclear polyhedrosis virus

[References]
- Reilly LM and Guarino LA. The pk-1 gene of Autographa californica multinucleocapsid nuclear polyhedrosis virus encodes a protein kinase. J Gen Virol 75 ( Pt 11):2999-3006 (1994) PMID:7964609
